FFAR3
Organism: Homo sapiens
Protein name: Free fatty acid receptor 3

Ligands in cell-cell communication lists:
- Butyric acid: listed by MEBOCOST, MetaLinksDB; metabolite receptor; metabolite activation; metabolite binding; score 929
- Propionic acid: listed by MEBOCOST, MetaLinksDB; metabolite receptor; metabolite activation; metabolite binding; score 938
- 3-Hydroxybutyric acid: listed by MEBOCOST; metabolite receptor; PMID 31685604, 21518883
- AGT (Angiotensinogen): listed by NicheNet v1; predicted
- AVP (Vasopressin-neurophysin 2-copeptin): listed by NicheNet v1; predicted
- Acetic acid: listed by MetaLinksDB; metabolite activation
- CCK (Cholecystokinin): listed by NicheNet v1; predicted
- EDN1 (Endothelin-1): listed by NicheNet v1; predicted
- EDN2 (Endothelin-2): listed by NicheNet v1; predicted
- EDN3 (Endothelin-3): listed by NicheNet v1; predicted
- F2 (Prothrombin): listed by NicheNet v1; predicted
- GAST (Gastrin): listed by NicheNet v1; predicted
- GCG (Pro-glucagon): listed by NicheNet v1; predicted
- GHRL (Appetite-regulating hormone): listed by NicheNet v1; predicted
- GNRH1 (Progonadoliberin-1): listed by NicheNet v1; predicted
- GRP (Gastrin-releasing peptide): listed by NicheNet v1; predicted
- HCRT (Hypocretin neuropeptide precursor): listed by NicheNet v1; predicted
- NMB (Neuromedin-B): listed by NicheNet v1; predicted
- NPFF (Pro-FMRFamide-related neuropeptide FF): listed by NicheNet v1; predicted
- NTS (Neurotensin/neuromedin N): listed by NicheNet v1; predicted
- OXT (Oxytocin-neurophysin 1 proprotein): listed by NicheNet v1; predicted
- PMCH (Pro-MCH): listed by NicheNet v1; predicted
- PROK1 (Prokineticin-1): listed by NicheNet v1; predicted
- QRFP (Orexigenic neuropeptide QRFP): listed by NicheNet v1; predicted
- SAA1 (Serum amyloid A-1 protein): listed by NicheNet v1; predicted
- TRH (Pro-thyrotropin-releasing hormone): listed by NicheNet v1; predicted
- UTS2 (Urotensin-2): listed by NicheNet v1; predicted
- UTS2B (Urotensin-2B): listed by NicheNet v1; predicted
- Valeric acid: listed by MetaLinksDB; metabolite activation; metabolite binding; score 918
- XCL1 (Lymphotactin): listed by NicheNet v1; predicted
- XCL2 (Cytokine SCM-1 beta): listed by NicheNet v1; predicted